Pathway figure: Mechanisms of yeast TORC1-regulated transcription
Paper: Transcriptional and Epigenetic Regulation by the Mechanistic Target of Rapamycin Complex 1 Pathway. R. Nicholas Laribee. J Mol Biol. 2018 Dec 7;430(24):4874-4890. PMC6289701, F1
Possible Homo sapiens genes, matched automatically to the figure's text: SUPT4H1, SUPT16H, SUPT5H, POLI, CRTC1

Caption: Schematic of the epigenetic and transcriptional regulators that function downstream of TORC1 to regulate ribosomal gene transcription. Shared transcriptional coregulators that may function to coordinate Pol I and Pol II transcription in response to TORC1 signaling are listed next to the red arrow. How Pol III dependent rRNA transcription is integrated into a coordinated, holistic model for nutrient-regulated ribosomal transcription remains known. Only those transcriptional and epigenetic regulators discussed in the text are represented in this schematic.
